z line
Organism: Homo sapiens
Source: Ramilowski location, location

Members (15):
- ACTN1, ACTN2, DNAJB6, DST, FBXL22, FHOD3, FLNB, FLNC, LDB3, MYOT, OBSCN, PALLD, PARVB, PDLIM3, TRIM63